Relations of Homo sapiens SLC15A5 in Comparative Toxicogenomics Database, through Pathway Commons

SLC15A5 is affected by benzo[a]pyrene [PMID 27901495].